Left side:
- L-seryl-5'-AMP [L-seryl-AMP(1−)]: CHEBI:61231; formula C13H18N6O9P, charge -1; SMILES Nc1ncnc2c1ncn2[C@@H]1O[C@H](COP(=O)([O-])OC(=O)[C@@H](N)CO)[C@@H](O)[C@H]1O
- holo-[peptidyl-carrier protein]: GENERIC:11480; reactive part O-(pantetheine-4'-phosphoryl)-L-serine residue (CHEBI:64479)
Right side:
- L-seryl-[peptidyl-carrier protein]: GENERIC:15913; reactive part O-[S-(L-seryl)pantetheine-4'-phosphoryl]-L-serine residue (CHEBI:144955)
- AMP [adenosine 5'-monophosphate(2−)]: CHEBI:456215; formula C10H12N5O7P, charge -2; SMILES Nc1ncnc2c1ncn2[C@@H]1O[C@H](COP(=O)([O-])[O-])[C@@H](O)[C@H]1O
Reaction SMILES (left to right): NC1=NC=NC2=C1N=CN2[C@@H]1O[C@H](COP(=O)([O-])OC(=O)[C@@H](N)CO)[C@@H](O)[C@H]1O.*N[C@@H](COP(=O)([O-])OCC(C)(C)[C@@H](O)C(=O)NCCC(=O)NCCS)C(*)=O>>*N[C@@H](COP(=O)([O-])OCC(C)(C)[C@@H](O)C(=O)NCCC(=O)NCCSC(=O)[C@@H]([NH3+])CO)C(*)=O.NC1=NC=NC2=C1N=CN2[C@@H]1O[C@H](COP(=O)([O-])[O-])[C@@H](O)[C@H]1O
Status: approved, chemically balanced.

Literature: PMID:18704088, PMID:3040679, PMID:16983083, PMID:10688898, PMID:1826089, PMID:1338974

These participants make up RHEA:61708: L-seryl-5'-AMP + holo-[peptidyl-carrier protein] = L-seryl-[peptidyl-carrier protein] + AMP
Cross-references: EcoCyc RXN-15890; MetaCyc RXN-15890; MetaCyc RXN-16905; KEGG R12780
Comment: RHEA:61708 part of RHEA:61704
